# MLLT6 (MLLT6, PHD finger containing)

Organism: Homo sapiens
Source: CollecTRI2
Regulator class: candidate transcription cofactor
Content: signed links from curated resources and from text mining of abstracts (ExTRI2); counts in brackets are statements of an increase or a decrease

Activated targets (5):
- CD274 (CD274 molecule): ExTRI2 (2 up, 0 down); PMID 33063451
- CD74 (CD74 molecule): ExTRI2; PMID 33063451
- GBP5 (guanylate binding protein 5): ExTRI2; PMID 33063451
- IDO1 (indoleamine 2,3-dioxygenase 1): ExTRI2; PMID 33063451
- SCNN1A (sodium channel epithelial 1 subunit alpha): ExTRI2 (6 up, 2 down); PMID 25817867, 22087315, 26167459, 19864429, 21546577, 24011580

Targets with no sign in the literature, given a positive sign by the database's default rules (1):
- WDR45 (WD repeat domain 45): ExTRI2; PMID 30553463
